4-(5-benzo(1,3)dioxol-5-yl-4-pyridin-2-yl-1H-imidazol-2-yl)benzamide (part 11 of 119)
Homo sapiens, Comparative Toxicogenomics Database, MeSH C459179

- [NOG protein co-treated with p-Chloromercuribenzoic Acid co-treated with dorsomorphin co-treated with 4-(5-benzo(1,3)dioxol-5-yl-4-pyridin-2-yl-1H-imidazol-2-yl)benzamide] results in decreased expression of BLOC1S5 mRNA (PMID 27188386)
- [NOG protein co-treated with Phenylmercuric Acetate co-treated with dorsomorphin co-treated with 4-(5-benzo(1,3)dioxol-5-yl-4-pyridin-2-yl-1H-imidazol-2-yl)benzamide] results in decreased expression of BLOC1S5 mRNA (PMID 27188386)
- [NOG protein co-treated with trichostatin A co-treated with dorsomorphin co-treated with 4-(5-benzo(1,3)dioxol-5-yl-4-pyridin-2-yl-1H-imidazol-2-yl)benzamide] results in decreased expression of BLVRA mRNA (PMID 27188386)
- [NOG protein co-treated with entinostat co-treated with dorsomorphin co-treated with 4-(5-benzo(1,3)dioxol-5-yl-4-pyridin-2-yl-1H-imidazol-2-yl)benzamide] results in increased expression of BLVRB mRNA (PMID 27188386)
- [NOG protein co-treated with p-Chloromercuribenzoic Acid co-treated with dorsomorphin co-treated with 4-(5-benzo(1,3)dioxol-5-yl-4-pyridin-2-yl-1H-imidazol-2-yl)benzamide] results in increased expression of BLVRB mRNA (PMID 27188386)
- [NOG protein co-treated with Valproic Acid co-treated with dorsomorphin co-treated with 4-(5-benzo(1,3)dioxol-5-yl-4-pyridin-2-yl-1H-imidazol-2-yl)benzamide] results in increased expression of BLVRB mRNA (PMID 27188386)
- [NOG protein co-treated with Valproic Acid co-treated with dorsomorphin co-treated with 4-(5-benzo(1,3)dioxol-5-yl-4-pyridin-2-yl-1H-imidazol-2-yl)benzamide] results in increased expression of BMAL1 mRNA (PMID 27188386)
- [NOG protein co-treated with trichostatin A co-treated with dorsomorphin co-treated with 4-(5-benzo(1,3)dioxol-5-yl-4-pyridin-2-yl-1H-imidazol-2-yl)benzamide] results in decreased expression of BMERB1 mRNA (PMID 27188386)
- [NOG protein co-treated with entinostat co-treated with dorsomorphin co-treated with 4-(5-benzo(1,3)dioxol-5-yl-4-pyridin-2-yl-1H-imidazol-2-yl)benzamide] results in increased expression of BMP2 mRNA (PMID 27188386)
- [NOG protein co-treated with Panobinostat co-treated with dorsomorphin co-treated with 4-(5-benzo(1,3)dioxol-5-yl-4-pyridin-2-yl-1H-imidazol-2-yl)benzamide] results in increased expression of BMP2 mRNA (PMID 27188386)
- [NOG protein co-treated with trichostatin A co-treated with dorsomorphin co-treated with 4-(5-benzo(1,3)dioxol-5-yl-4-pyridin-2-yl-1H-imidazol-2-yl)benzamide] results in increased expression of BMP2 mRNA (PMID 27188386)
- [NOG protein co-treated with Valproic Acid co-treated with dorsomorphin co-treated with 4-(5-benzo(1,3)dioxol-5-yl-4-pyridin-2-yl-1H-imidazol-2-yl)benzamide] results in increased expression of BMP2 mRNA (PMID 27188386)
- [NOG protein co-treated with Vorinostat co-treated with dorsomorphin co-treated with 4-(5-benzo(1,3)dioxol-5-yl-4-pyridin-2-yl-1H-imidazol-2-yl)benzamide] results in increased expression of BMP2 mRNA (PMID 27188386)
- [4-(5-benzo(1,3)dioxol-5-yl-4-pyridin-2-yl-1H-imidazol-2-yl)benzamide co-treated with BMP4 protein] results in decreased methylation of ELF5 promoter (PMID 25670856)
- [NOG protein co-treated with mercuric bromide co-treated with dorsomorphin co-treated with 4-(5-benzo(1,3)dioxol-5-yl-4-pyridin-2-yl-1H-imidazol-2-yl)benzamide] results in increased expression of BMP4 mRNA (PMID 27188386)
- [NOG protein co-treated with Panobinostat co-treated with dorsomorphin co-treated with 4-(5-benzo(1,3)dioxol-5-yl-4-pyridin-2-yl-1H-imidazol-2-yl)benzamide] results in increased expression of BMP4 mRNA (PMID 27188386)
- [NOG protein co-treated with Phenylmercuric Acetate co-treated with dorsomorphin co-treated with 4-(5-benzo(1,3)dioxol-5-yl-4-pyridin-2-yl-1H-imidazol-2-yl)benzamide] results in increased expression of BMP4 mRNA (PMID 27188386)
- [NOG protein co-treated with trichostatin A co-treated with dorsomorphin co-treated with 4-(5-benzo(1,3)dioxol-5-yl-4-pyridin-2-yl-1H-imidazol-2-yl)benzamide] results in increased expression of BMP4 mRNA (PMID 27188386)
- [NOG protein co-treated with Valproic Acid co-treated with dorsomorphin co-treated with 4-(5-benzo(1,3)dioxol-5-yl-4-pyridin-2-yl-1H-imidazol-2-yl)benzamide] results in increased expression of BMP4 mRNA (PMID 27188386)
- [LDN 193189 co-treated with 4-(5-benzo(1,3)dioxol-5-yl-4-pyridin-2-yl-1H-imidazol-2-yl)benzamide co-treated with EGF protein co-treated with FGF2 protein] results in increased expression of BMP5 mRNA (PMID 34480604)
- [NOG protein co-treated with belinostat co-treated with dorsomorphin co-treated with 4-(5-benzo(1,3)dioxol-5-yl-4-pyridin-2-yl-1H-imidazol-2-yl)benzamide] results in increased expression of BMP5 mRNA (PMID 27188386)
- [NOG protein co-treated with entinostat co-treated with dorsomorphin co-treated with 4-(5-benzo(1,3)dioxol-5-yl-4-pyridin-2-yl-1H-imidazol-2-yl)benzamide] results in increased expression of BMP5 mRNA (PMID 27188386)
- [NOG protein co-treated with mercuric bromide co-treated with dorsomorphin co-treated with 4-(5-benzo(1,3)dioxol-5-yl-4-pyridin-2-yl-1H-imidazol-2-yl)benzamide] results in increased expression of BMP5 mRNA (PMID 27188386)
- [NOG protein co-treated with Panobinostat co-treated with dorsomorphin co-treated with 4-(5-benzo(1,3)dioxol-5-yl-4-pyridin-2-yl-1H-imidazol-2-yl)benzamide] results in increased expression of BMP5 mRNA (PMID 27188386)
- [NOG protein co-treated with p-Chloromercuribenzoic Acid co-treated with dorsomorphin co-treated with 4-(5-benzo(1,3)dioxol-5-yl-4-pyridin-2-yl-1H-imidazol-2-yl)benzamide] results in increased expression of BMP5 mRNA (PMID 27188386)
- [NOG protein co-treated with Phenylmercuric Acetate co-treated with dorsomorphin co-treated with 4-(5-benzo(1,3)dioxol-5-yl-4-pyridin-2-yl-1H-imidazol-2-yl)benzamide] results in increased expression of BMP5 mRNA (PMID 27188386)
- [NOG protein co-treated with trichostatin A co-treated with dorsomorphin co-treated with 4-(5-benzo(1,3)dioxol-5-yl-4-pyridin-2-yl-1H-imidazol-2-yl)benzamide] results in increased expression of BMP5 mRNA (PMID 27188386)
- [NOG protein co-treated with Valproic Acid co-treated with dorsomorphin co-treated with 4-(5-benzo(1,3)dioxol-5-yl-4-pyridin-2-yl-1H-imidazol-2-yl)benzamide] results in increased expression of BMP5 mRNA (PMID 27188386)
- [NOG protein co-treated with Vorinostat co-treated with dorsomorphin co-treated with 4-(5-benzo(1,3)dioxol-5-yl-4-pyridin-2-yl-1H-imidazol-2-yl)benzamide] results in increased expression of BMP5 mRNA (PMID 27188386)
- [NOG protein co-treated with mercuric bromide co-treated with dorsomorphin co-treated with 4-(5-benzo(1,3)dioxol-5-yl-4-pyridin-2-yl-1H-imidazol-2-yl)benzamide] results in increased expression of BMP6 mRNA (PMID 27188386)
- [NOG protein co-treated with p-Chloromercuribenzoic Acid co-treated with dorsomorphin co-treated with 4-(5-benzo(1,3)dioxol-5-yl-4-pyridin-2-yl-1H-imidazol-2-yl)benzamide] results in increased expression of BMP6 mRNA (PMID 27188386)
- [NOG protein co-treated with entinostat co-treated with dorsomorphin co-treated with 4-(5-benzo(1,3)dioxol-5-yl-4-pyridin-2-yl-1H-imidazol-2-yl)benzamide] results in increased expression of BMP7 mRNA (PMID 27188386)
- [NOG protein co-treated with mercuric bromide co-treated with dorsomorphin co-treated with 4-(5-benzo(1,3)dioxol-5-yl-4-pyridin-2-yl-1H-imidazol-2-yl)benzamide] results in increased expression of BMP7 mRNA (PMID 27188386)
- [NOG protein co-treated with Panobinostat co-treated with dorsomorphin co-treated with 4-(5-benzo(1,3)dioxol-5-yl-4-pyridin-2-yl-1H-imidazol-2-yl)benzamide] results in increased expression of BMP7 mRNA (PMID 27188386)
- [NOG protein co-treated with Phenylmercuric Acetate co-treated with dorsomorphin co-treated with 4-(5-benzo(1,3)dioxol-5-yl-4-pyridin-2-yl-1H-imidazol-2-yl)benzamide] results in increased expression of BMP7 mRNA (PMID 27188386)
- [NOG protein co-treated with trichostatin A co-treated with dorsomorphin co-treated with 4-(5-benzo(1,3)dioxol-5-yl-4-pyridin-2-yl-1H-imidazol-2-yl)benzamide] results in increased expression of BMP7 mRNA (PMID 27188386)
- [NOG protein co-treated with Valproic Acid co-treated with dorsomorphin co-treated with 4-(5-benzo(1,3)dioxol-5-yl-4-pyridin-2-yl-1H-imidazol-2-yl)benzamide] results in increased expression of BMP7 mRNA (PMID 27188386)
- [NOG protein co-treated with belinostat co-treated with dorsomorphin co-treated with 4-(5-benzo(1,3)dioxol-5-yl-4-pyridin-2-yl-1H-imidazol-2-yl)benzamide] results in increased expression of BMPER mRNA (PMID 27188386)
- [NOG protein co-treated with entinostat co-treated with dorsomorphin co-treated with 4-(5-benzo(1,3)dioxol-5-yl-4-pyridin-2-yl-1H-imidazol-2-yl)benzamide] results in increased expression of BMPER mRNA (PMID 27188386)
- [NOG protein co-treated with Panobinostat co-treated with dorsomorphin co-treated with 4-(5-benzo(1,3)dioxol-5-yl-4-pyridin-2-yl-1H-imidazol-2-yl)benzamide] results in increased expression of BMPER mRNA (PMID 27188386)
- [NOG protein co-treated with trichostatin A co-treated with dorsomorphin co-treated with 4-(5-benzo(1,3)dioxol-5-yl-4-pyridin-2-yl-1H-imidazol-2-yl)benzamide] results in increased expression of BMPER mRNA (PMID 27188386)
- [NOG protein co-treated with Valproic Acid co-treated with dorsomorphin co-treated with 4-(5-benzo(1,3)dioxol-5-yl-4-pyridin-2-yl-1H-imidazol-2-yl)benzamide] results in increased expression of BMPER mRNA (PMID 27188386)
- [NOG protein co-treated with entinostat co-treated with dorsomorphin co-treated with 4-(5-benzo(1,3)dioxol-5-yl-4-pyridin-2-yl-1H-imidazol-2-yl)benzamide] results in decreased expression of BMPR1B mRNA (PMID 27188386)
- [NOG protein co-treated with Phenylmercuric Acetate co-treated with dorsomorphin co-treated with 4-(5-benzo(1,3)dioxol-5-yl-4-pyridin-2-yl-1H-imidazol-2-yl)benzamide] results in increased expression of BMPR1B mRNA (PMID 27188386)
- [NOG protein co-treated with Valproic Acid co-treated with dorsomorphin co-treated with 4-(5-benzo(1,3)dioxol-5-yl-4-pyridin-2-yl-1H-imidazol-2-yl)benzamide] results in increased expression of BMPR1B mRNA (PMID 27188386)
- [NOG protein co-treated with Phenylmercuric Acetate co-treated with dorsomorphin co-treated with 4-(5-benzo(1,3)dioxol-5-yl-4-pyridin-2-yl-1H-imidazol-2-yl)benzamide] results in increased expression of BMPR2 mRNA (PMID 27188386)
- [NOG protein co-treated with mercuric bromide co-treated with dorsomorphin co-treated with 4-(5-benzo(1,3)dioxol-5-yl-4-pyridin-2-yl-1H-imidazol-2-yl)benzamide] results in increased expression of BNC1 mRNA (PMID 27188386)
- [NOG protein co-treated with Phenylmercuric Acetate co-treated with dorsomorphin co-treated with 4-(5-benzo(1,3)dioxol-5-yl-4-pyridin-2-yl-1H-imidazol-2-yl)benzamide] results in increased expression of BNC1 mRNA (PMID 27188386)
- [NOG protein co-treated with Valproic Acid co-treated with dorsomorphin co-treated with 4-(5-benzo(1,3)dioxol-5-yl-4-pyridin-2-yl-1H-imidazol-2-yl)benzamide] results in increased expression of BNC1 mRNA (PMID 27188386)
- [NOG protein co-treated with belinostat co-treated with dorsomorphin co-treated with 4-(5-benzo(1,3)dioxol-5-yl-4-pyridin-2-yl-1H-imidazol-2-yl)benzamide] results in increased expression of BNC2 mRNA (PMID 27188386)
- [NOG protein co-treated with entinostat co-treated with dorsomorphin co-treated with 4-(5-benzo(1,3)dioxol-5-yl-4-pyridin-2-yl-1H-imidazol-2-yl)benzamide] results in increased expression of BNC2 mRNA (PMID 27188386)
- [NOG protein co-treated with Panobinostat co-treated with dorsomorphin co-treated with 4-(5-benzo(1,3)dioxol-5-yl-4-pyridin-2-yl-1H-imidazol-2-yl)benzamide] results in increased expression of BNC2 mRNA (PMID 27188386)
- [NOG protein co-treated with Phenylmercuric Acetate co-treated with dorsomorphin co-treated with 4-(5-benzo(1,3)dioxol-5-yl-4-pyridin-2-yl-1H-imidazol-2-yl)benzamide] results in increased expression of BNC2 mRNA (PMID 27188386)
- [NOG protein co-treated with Valproic Acid co-treated with dorsomorphin co-treated with 4-(5-benzo(1,3)dioxol-5-yl-4-pyridin-2-yl-1H-imidazol-2-yl)benzamide] results in increased expression of BNC2 mRNA (PMID 27188386)
- [NOG protein co-treated with Vorinostat co-treated with dorsomorphin co-treated with 4-(5-benzo(1,3)dioxol-5-yl-4-pyridin-2-yl-1H-imidazol-2-yl)benzamide] results in increased expression of BNC2 mRNA (PMID 27188386)
- [NOG protein co-treated with Valproic Acid co-treated with dorsomorphin co-treated with 4-(5-benzo(1,3)dioxol-5-yl-4-pyridin-2-yl-1H-imidazol-2-yl)benzamide] results in increased expression of BNIP3 mRNA (PMID 27188386)
- [NOG protein co-treated with mercuric bromide co-treated with dorsomorphin co-treated with 4-(5-benzo(1,3)dioxol-5-yl-4-pyridin-2-yl-1H-imidazol-2-yl)benzamide] results in increased expression of BNIPL mRNA (PMID 27188386)
- [NOG protein co-treated with Panobinostat co-treated with dorsomorphin co-treated with 4-(5-benzo(1,3)dioxol-5-yl-4-pyridin-2-yl-1H-imidazol-2-yl)benzamide] results in increased expression of BNIPL mRNA (PMID 27188386)
- [NOG protein co-treated with Phenylmercuric Acetate co-treated with dorsomorphin co-treated with 4-(5-benzo(1,3)dioxol-5-yl-4-pyridin-2-yl-1H-imidazol-2-yl)benzamide] results in increased expression of BNIPL mRNA (PMID 27188386)
- [NOG protein co-treated with trichostatin A co-treated with dorsomorphin co-treated with 4-(5-benzo(1,3)dioxol-5-yl-4-pyridin-2-yl-1H-imidazol-2-yl)benzamide] results in increased expression of BNIPL mRNA (PMID 27188386)
- [NOG protein co-treated with Valproic Acid co-treated with dorsomorphin co-treated with 4-(5-benzo(1,3)dioxol-5-yl-4-pyridin-2-yl-1H-imidazol-2-yl)benzamide] results in increased expression of BNIPL mRNA (PMID 27188386)
- [NOG protein co-treated with mercuric bromide co-treated with dorsomorphin co-treated with 4-(5-benzo(1,3)dioxol-5-yl-4-pyridin-2-yl-1H-imidazol-2-yl)benzamide] results in decreased expression of BOC mRNA (PMID 27188386)
- [NOG protein co-treated with Panobinostat co-treated with dorsomorphin co-treated with 4-(5-benzo(1,3)dioxol-5-yl-4-pyridin-2-yl-1H-imidazol-2-yl)benzamide] results in increased expression of BOC mRNA (PMID 27188386)
- [NOG protein co-treated with Phenylmercuric Acetate co-treated with dorsomorphin co-treated with 4-(5-benzo(1,3)dioxol-5-yl-4-pyridin-2-yl-1H-imidazol-2-yl)benzamide] results in decreased expression of BOC mRNA (PMID 27188386)
- [NOG protein co-treated with Phenylmercuric Acetate co-treated with dorsomorphin co-treated with 4-(5-benzo(1,3)dioxol-5-yl-4-pyridin-2-yl-1H-imidazol-2-yl)benzamide] results in increased expression of BOK mRNA (PMID 27188386)
- [NOG protein co-treated with Valproic Acid co-treated with dorsomorphin co-treated with 4-(5-benzo(1,3)dioxol-5-yl-4-pyridin-2-yl-1H-imidazol-2-yl)benzamide] results in increased expression of BOK mRNA (PMID 27188386)
- [NOG protein co-treated with Vorinostat co-treated with dorsomorphin co-treated with 4-(5-benzo(1,3)dioxol-5-yl-4-pyridin-2-yl-1H-imidazol-2-yl)benzamide] results in increased expression of BOK mRNA (PMID 27188386)
- [LDN 193189 co-treated with 4-(5-benzo(1,3)dioxol-5-yl-4-pyridin-2-yl-1H-imidazol-2-yl)benzamide co-treated with FGF2 protein] results in decreased expression of BOLA2 protein (PMID 37664457)
- [LDN 193189 co-treated with 4-(5-benzo(1,3)dioxol-5-yl-4-pyridin-2-yl-1H-imidazol-2-yl)benzamide co-treated with FGF2 protein] results in decreased expression of BOP1 protein (PMID 37664457)
- [NOG protein co-treated with belinostat co-treated with dorsomorphin co-treated with 4-(5-benzo(1,3)dioxol-5-yl-4-pyridin-2-yl-1H-imidazol-2-yl)benzamide] results in increased expression of BORCS8 mRNA (PMID 27188386)
- [NOG protein co-treated with Valproic Acid co-treated with dorsomorphin co-treated with 4-(5-benzo(1,3)dioxol-5-yl-4-pyridin-2-yl-1H-imidazol-2-yl)benzamide] results in increased expression of BORCS8 mRNA (PMID 27188386)
- [NOG protein co-treated with Phenylmercuric Acetate co-treated with dorsomorphin co-treated with 4-(5-benzo(1,3)dioxol-5-yl-4-pyridin-2-yl-1H-imidazol-2-yl)benzamide] results in increased expression of BPNT2 mRNA (PMID 27188386)
- [NOG protein co-treated with Valproic Acid co-treated with dorsomorphin co-treated with 4-(5-benzo(1,3)dioxol-5-yl-4-pyridin-2-yl-1H-imidazol-2-yl)benzamide] results in increased expression of BPNT2 mRNA (PMID 27188386)
- [LDN 193189 co-treated with 4-(5-benzo(1,3)dioxol-5-yl-4-pyridin-2-yl-1H-imidazol-2-yl)benzamide co-treated with FGF2 protein] results in decreased expression of BPTF protein (PMID 37664457)
- [NOG protein co-treated with Phenylmercuric Acetate co-treated with dorsomorphin co-treated with 4-(5-benzo(1,3)dioxol-5-yl-4-pyridin-2-yl-1H-imidazol-2-yl)benzamide] results in decreased expression of BPTF mRNA (PMID 27188386)
- [NOG protein co-treated with trichostatin A co-treated with dorsomorphin co-treated with 4-(5-benzo(1,3)dioxol-5-yl-4-pyridin-2-yl-1H-imidazol-2-yl)benzamide] results in decreased expression of BPTF mRNA (PMID 27188386)
- [NOG protein co-treated with Valproic Acid co-treated with dorsomorphin co-treated with 4-(5-benzo(1,3)dioxol-5-yl-4-pyridin-2-yl-1H-imidazol-2-yl)benzamide] results in decreased expression of BPTF mRNA (PMID 27188386)
- 4-(5-benzo(1,3)dioxol-5-yl-4-pyridin-2-yl-1H-imidazol-2-yl)benzamide promotes the reaction [Chir 99021 results in increased expression of BRACHYURY mRNA] (PMID 31711903)
- [Chir 99021 co-treated with 4-(5-benzo(1,3)dioxol-5-yl-4-pyridin-2-yl-1H-imidazol-2-yl)benzamide co-treated with Tretinoin] results in increased expression of BRACHYURY mRNA (PMID 31711903)
- [LDN 193189 co-treated with 4-(5-benzo(1,3)dioxol-5-yl-4-pyridin-2-yl-1H-imidazol-2-yl)benzamide co-treated with FGF2 protein] results in increased expression of BRCC3 protein (PMID 37664457)
- [NOG protein co-treated with Valproic Acid co-treated with dorsomorphin co-treated with 4-(5-benzo(1,3)dioxol-5-yl-4-pyridin-2-yl-1H-imidazol-2-yl)benzamide] results in decreased expression of BRD1 mRNA (PMID 27188386)
- [NOG protein co-treated with Phenylmercuric Acetate co-treated with dorsomorphin co-treated with 4-(5-benzo(1,3)dioxol-5-yl-4-pyridin-2-yl-1H-imidazol-2-yl)benzamide] results in decreased expression of BRD3 mRNA (PMID 27188386)
- [NOG protein co-treated with Phenylmercuric Acetate co-treated with dorsomorphin co-treated with 4-(5-benzo(1,3)dioxol-5-yl-4-pyridin-2-yl-1H-imidazol-2-yl)benzamide] results in decreased expression of BRD3OS mRNA (PMID 27188386)
- [LDN 193189 co-treated with 4-(5-benzo(1,3)dioxol-5-yl-4-pyridin-2-yl-1H-imidazol-2-yl)benzamide co-treated with FGF2 protein] results in increased expression of BRD4 protein (PMID 37664457)
- [NOG protein co-treated with methylmercuric chloride co-treated with dorsomorphin co-treated with 4-(5-benzo(1,3)dioxol-5-yl-4-pyridin-2-yl-1H-imidazol-2-yl)benzamide] results in increased expression of BRD4 mRNA (PMID 27188386)
- [NOG protein co-treated with entinostat co-treated with dorsomorphin co-treated with 4-(5-benzo(1,3)dioxol-5-yl-4-pyridin-2-yl-1H-imidazol-2-yl)benzamide] results in increased expression of BRI3BP mRNA (PMID 27188386)
- [NOG protein co-treated with Valproic Acid co-treated with dorsomorphin co-treated with 4-(5-benzo(1,3)dioxol-5-yl-4-pyridin-2-yl-1H-imidazol-2-yl)benzamide] results in increased expression of BRI3BP mRNA (PMID 27188386)
- [NOG protein co-treated with entinostat co-treated with dorsomorphin co-treated with 4-(5-benzo(1,3)dioxol-5-yl-4-pyridin-2-yl-1H-imidazol-2-yl)benzamide] results in increased expression of BRINP1 mRNA (PMID 27188386)
- [NOG protein co-treated with Panobinostat co-treated with dorsomorphin co-treated with 4-(5-benzo(1,3)dioxol-5-yl-4-pyridin-2-yl-1H-imidazol-2-yl)benzamide] results in increased expression of BRINP1 mRNA (PMID 27188386)
- [NOG protein co-treated with Valproic Acid co-treated with dorsomorphin co-treated with 4-(5-benzo(1,3)dioxol-5-yl-4-pyridin-2-yl-1H-imidazol-2-yl)benzamide] results in increased expression of BRINP1 mRNA (PMID 27188386)
- [NOG protein co-treated with Panobinostat co-treated with dorsomorphin co-treated with 4-(5-benzo(1,3)dioxol-5-yl-4-pyridin-2-yl-1H-imidazol-2-yl)benzamide] results in decreased expression of BRIP1 mRNA (PMID 27188386)
- [LDN 193189 co-treated with 4-(5-benzo(1,3)dioxol-5-yl-4-pyridin-2-yl-1H-imidazol-2-yl)benzamide co-treated with FGF2 protein] results in decreased expression of BRIX1 protein (PMID 37664457)
- [LDN 193189 co-treated with 4-(5-benzo(1,3)dioxol-5-yl-4-pyridin-2-yl-1H-imidazol-2-yl)benzamide co-treated with FGF2 protein] results in increased expression of BRK1 protein (PMID 37664457)
- [NOG protein co-treated with Valproic Acid co-treated with dorsomorphin co-treated with 4-(5-benzo(1,3)dioxol-5-yl-4-pyridin-2-yl-1H-imidazol-2-yl)benzamide] results in decreased expression of BRPF3 mRNA (PMID 27188386)
- [NOG protein co-treated with Phenylmercuric Acetate co-treated with dorsomorphin co-treated with 4-(5-benzo(1,3)dioxol-5-yl-4-pyridin-2-yl-1H-imidazol-2-yl)benzamide] results in decreased expression of BRWD1 mRNA (PMID 27188386)
- [NOG protein co-treated with Valproic Acid co-treated with dorsomorphin co-treated with 4-(5-benzo(1,3)dioxol-5-yl-4-pyridin-2-yl-1H-imidazol-2-yl)benzamide] results in decreased expression of BRWD1 mRNA (PMID 27188386)
- [LDN 193189 co-treated with 4-(5-benzo(1,3)dioxol-5-yl-4-pyridin-2-yl-1H-imidazol-2-yl)benzamide co-treated with FGF2 protein] results in decreased expression of BSG protein (PMID 37664457)
- [NOG protein co-treated with belinostat co-treated with dorsomorphin co-treated with 4-(5-benzo(1,3)dioxol-5-yl-4-pyridin-2-yl-1H-imidazol-2-yl)benzamide] results in increased expression of BSPRY mRNA (PMID 27188386)
- [NOG protein co-treated with entinostat co-treated with dorsomorphin co-treated with 4-(5-benzo(1,3)dioxol-5-yl-4-pyridin-2-yl-1H-imidazol-2-yl)benzamide] results in increased expression of BSPRY mRNA (PMID 27188386)
- [NOG protein co-treated with mercuric bromide co-treated with dorsomorphin co-treated with 4-(5-benzo(1,3)dioxol-5-yl-4-pyridin-2-yl-1H-imidazol-2-yl)benzamide] results in increased expression of BSPRY mRNA (PMID 27188386)
- [NOG protein co-treated with Panobinostat co-treated with dorsomorphin co-treated with 4-(5-benzo(1,3)dioxol-5-yl-4-pyridin-2-yl-1H-imidazol-2-yl)benzamide] results in increased expression of BSPRY mRNA (PMID 27188386)
- [NOG protein co-treated with Valproic Acid co-treated with dorsomorphin co-treated with 4-(5-benzo(1,3)dioxol-5-yl-4-pyridin-2-yl-1H-imidazol-2-yl)benzamide] results in increased expression of BSPRY mRNA (PMID 27188386)
- [NOG protein co-treated with mercuric bromide co-treated with dorsomorphin co-treated with 4-(5-benzo(1,3)dioxol-5-yl-4-pyridin-2-yl-1H-imidazol-2-yl)benzamide] results in decreased expression of BST2 mRNA (PMID 27188386)
- [NOG protein co-treated with Phenylmercuric Acetate co-treated with dorsomorphin co-treated with 4-(5-benzo(1,3)dioxol-5-yl-4-pyridin-2-yl-1H-imidazol-2-yl)benzamide] results in decreased expression of BST2 mRNA (PMID 27188386)
- [LDN 193189 co-treated with 4-(5-benzo(1,3)dioxol-5-yl-4-pyridin-2-yl-1H-imidazol-2-yl)benzamide co-treated with FGF2 protein] results in increased expression of BTBD17 protein (PMID 37664457)
- [NOG protein co-treated with Valproic Acid co-treated with dorsomorphin co-treated with 4-(5-benzo(1,3)dioxol-5-yl-4-pyridin-2-yl-1H-imidazol-2-yl)benzamide] results in decreased expression of BTBD17 mRNA (PMID 27188386)
- [NOG protein co-treated with Phenylmercuric Acetate co-treated with dorsomorphin co-treated with 4-(5-benzo(1,3)dioxol-5-yl-4-pyridin-2-yl-1H-imidazol-2-yl)benzamide] results in decreased expression of BTBD8 mRNA (PMID 27188386)
- [NOG protein co-treated with trichostatin A co-treated with dorsomorphin co-treated with 4-(5-benzo(1,3)dioxol-5-yl-4-pyridin-2-yl-1H-imidazol-2-yl)benzamide] results in decreased expression of BTBD8 mRNA (PMID 27188386)
- [NOG protein co-treated with Valproic Acid co-treated with dorsomorphin co-treated with 4-(5-benzo(1,3)dioxol-5-yl-4-pyridin-2-yl-1H-imidazol-2-yl)benzamide] results in decreased expression of BTBD8 mRNA (PMID 27188386)
- [LDN 193189 co-treated with 4-(5-benzo(1,3)dioxol-5-yl-4-pyridin-2-yl-1H-imidazol-2-yl)benzamide co-treated with FGF2 protein] results in decreased expression of BTF3 protein (PMID 37664457)
- [NOG protein co-treated with Phenylmercuric Acetate co-treated with dorsomorphin co-treated with 4-(5-benzo(1,3)dioxol-5-yl-4-pyridin-2-yl-1H-imidazol-2-yl)benzamide] results in decreased expression of BTG1 mRNA (PMID 27188386)
- [NOG protein co-treated with mercuric bromide co-treated with dorsomorphin co-treated with 4-(5-benzo(1,3)dioxol-5-yl-4-pyridin-2-yl-1H-imidazol-2-yl)benzamide] results in increased expression of BTG2 mRNA (PMID 27188386)
- [NOG protein co-treated with p-Chloromercuribenzoic Acid co-treated with dorsomorphin co-treated with 4-(5-benzo(1,3)dioxol-5-yl-4-pyridin-2-yl-1H-imidazol-2-yl)benzamide] results in increased expression of BTG2 mRNA (PMID 27188386)
- [NOG protein co-treated with Phenylmercuric Acetate co-treated with dorsomorphin co-treated with 4-(5-benzo(1,3)dioxol-5-yl-4-pyridin-2-yl-1H-imidazol-2-yl)benzamide] results in increased expression of BTG2 mRNA (PMID 27188386)
- [NOG protein co-treated with p-Chloromercuribenzoic Acid co-treated with dorsomorphin co-treated with 4-(5-benzo(1,3)dioxol-5-yl-4-pyridin-2-yl-1H-imidazol-2-yl)benzamide] results in increased expression of BTG3 mRNA (PMID 27188386)
- [NOG protein co-treated with Phenylmercuric Acetate co-treated with dorsomorphin co-treated with 4-(5-benzo(1,3)dioxol-5-yl-4-pyridin-2-yl-1H-imidazol-2-yl)benzamide] results in increased expression of BTG3 mRNA (PMID 27188386)
- [NOG protein co-treated with Valproic Acid co-treated with dorsomorphin co-treated with 4-(5-benzo(1,3)dioxol-5-yl-4-pyridin-2-yl-1H-imidazol-2-yl)benzamide] results in increased expression of BTG3 mRNA (PMID 27188386)
- [NOG protein co-treated with p-Chloromercuribenzoic Acid co-treated with dorsomorphin co-treated with 4-(5-benzo(1,3)dioxol-5-yl-4-pyridin-2-yl-1H-imidazol-2-yl)benzamide] results in decreased expression of BTN3A1 mRNA (PMID 27188386)
- [NOG protein co-treated with Phenylmercuric Acetate co-treated with dorsomorphin co-treated with 4-(5-benzo(1,3)dioxol-5-yl-4-pyridin-2-yl-1H-imidazol-2-yl)benzamide] results in decreased expression of BTN3A1 mRNA (PMID 27188386)
- [NOG protein co-treated with Phenylmercuric Acetate co-treated with dorsomorphin co-treated with 4-(5-benzo(1,3)dioxol-5-yl-4-pyridin-2-yl-1H-imidazol-2-yl)benzamide] results in decreased expression of BUB3 mRNA (PMID 27188386)
- [LDN 193189 co-treated with 4-(5-benzo(1,3)dioxol-5-yl-4-pyridin-2-yl-1H-imidazol-2-yl)benzamide co-treated with FGF2 protein] results in decreased expression of BYSL protein (PMID 37664457)
- [NOG protein co-treated with Valproic Acid co-treated with dorsomorphin co-treated with 4-(5-benzo(1,3)dioxol-5-yl-4-pyridin-2-yl-1H-imidazol-2-yl)benzamide] results in decreased expression of C10ORF143 mRNA (PMID 27188386)
- [NOG protein co-treated with Vorinostat co-treated with dorsomorphin co-treated with 4-(5-benzo(1,3)dioxol-5-yl-4-pyridin-2-yl-1H-imidazol-2-yl)benzamide] results in decreased expression of C10ORF95 mRNA (PMID 27188386)
- [NOG protein co-treated with mercuric bromide co-treated with dorsomorphin co-treated with 4-(5-benzo(1,3)dioxol-5-yl-4-pyridin-2-yl-1H-imidazol-2-yl)benzamide] results in increased expression of C11ORF52 mRNA (PMID 27188386)
- [NOG protein co-treated with Panobinostat co-treated with dorsomorphin co-treated with 4-(5-benzo(1,3)dioxol-5-yl-4-pyridin-2-yl-1H-imidazol-2-yl)benzamide] results in increased expression of C11ORF52 mRNA (PMID 27188386)
- [NOG protein co-treated with p-Chloromercuribenzoic Acid co-treated with dorsomorphin co-treated with 4-(5-benzo(1,3)dioxol-5-yl-4-pyridin-2-yl-1H-imidazol-2-yl)benzamide] results in increased expression of C11ORF52 mRNA (PMID 27188386)
- [NOG protein co-treated with Phenylmercuric Acetate co-treated with dorsomorphin co-treated with 4-(5-benzo(1,3)dioxol-5-yl-4-pyridin-2-yl-1H-imidazol-2-yl)benzamide] results in increased expression of C11ORF52 mRNA (PMID 27188386)
- [NOG protein co-treated with trichostatin A co-treated with dorsomorphin co-treated with 4-(5-benzo(1,3)dioxol-5-yl-4-pyridin-2-yl-1H-imidazol-2-yl)benzamide] results in increased expression of C11ORF52 mRNA (PMID 27188386)
- [NOG protein co-treated with Valproic Acid co-treated with dorsomorphin co-treated with 4-(5-benzo(1,3)dioxol-5-yl-4-pyridin-2-yl-1H-imidazol-2-yl)benzamide] results in increased expression of C11ORF52 mRNA (PMID 27188386)
- [NOG protein co-treated with entinostat co-treated with dorsomorphin co-treated with 4-(5-benzo(1,3)dioxol-5-yl-4-pyridin-2-yl-1H-imidazol-2-yl)benzamide] results in increased expression of C11ORF87 mRNA (PMID 27188386)
- [NOG protein co-treated with Valproic Acid co-treated with dorsomorphin co-treated with 4-(5-benzo(1,3)dioxol-5-yl-4-pyridin-2-yl-1H-imidazol-2-yl)benzamide] results in increased expression of C11ORF87 mRNA (PMID 27188386)
- [NOG protein co-treated with belinostat co-treated with dorsomorphin co-treated with 4-(5-benzo(1,3)dioxol-5-yl-4-pyridin-2-yl-1H-imidazol-2-yl)benzamide] results in increased expression of C11ORF96 mRNA (PMID 27188386)
- [NOG protein co-treated with entinostat co-treated with dorsomorphin co-treated with 4-(5-benzo(1,3)dioxol-5-yl-4-pyridin-2-yl-1H-imidazol-2-yl)benzamide] results in increased expression of C11ORF96 mRNA (PMID 27188386)
- [NOG protein co-treated with mercuric bromide co-treated with dorsomorphin co-treated with 4-(5-benzo(1,3)dioxol-5-yl-4-pyridin-2-yl-1H-imidazol-2-yl)benzamide] results in decreased expression of C11ORF96 mRNA (PMID 27188386)
- [NOG protein co-treated with Panobinostat co-treated with dorsomorphin co-treated with 4-(5-benzo(1,3)dioxol-5-yl-4-pyridin-2-yl-1H-imidazol-2-yl)benzamide] results in increased expression of C11ORF96 mRNA (PMID 27188386)
